Pathway: L-threonine biosynthesis
Organism: Streptococcus pneumoniae (strain P1031)

Class: Amino-acid biosynthesis

Sub-pathway: L-threonine from L-aspartate
Step 4 of 5: Homoserine kinase, gene thrB (SPP_1380), UniProt C1CL69, EC 2.7.1.39
  L-homoserine + ATP = O-phospho-L-homoserine + ADP + H(+) [RHEA:13985]
  Location: Cytoplasm
  Evidence for the pathway: by sequence model
